An enzyme class
Reactions measured:
- H2O + Benzyloxycarbonyl-phenylalanine-arginine 4-methylcoumarin-7-ylamide <-> Benzyloxycarbonyl-Phe-Arg + 7-Amino-4-methylcoumarin
- H2O + Z-Arg-Arg-p-nitroanilide <-> 4-Nitroaniline + Benzyloxycarbonyl-Arg-Arg
- H2O + Benzyloxycarbonyl-Phe-Arg-p-nitroanilide <-> 4-Nitroaniline + Benzyloxycarbonyl-Phe-Arg
- H2O + Benzyloxycarbonyl-Arg-Arg-7-amino-4-methylcoumarin <-> Benzyloxycarbonyl-Arg-Arg + 7-Amino-4-methylcoumarin

EC 3.4.22.1, cathepsin B (SABIO-RK enzyme)
Other names: cathepsin B1 (obsolete); cathepsin II
Class: Hydrolases > Acting on peptide bonds (peptide hydrolases) > Cysteine endopeptidases